MNXR142771: DM leutrna

Reaction: L-Leucyl-tRNA(Leu) (MNXM739505) [side 1] = L-Leucyl-tRNA(Leu) (MNXM739505) [side 2]
Mass and charge balanced. Transport between compartments.

The same reaction in each source database:
- BiGG DM_leutrna_c (DM leutrna): L-Leucyl-tRNA(Leu) [model boundary] = L-Leucyl-tRNA(Leu) [cytosol]
